Disease: Williams-Beuren syndrome
KEGG disease H01439
Category: Chromosomal abnormality

Williams-Beuren syndrome (WBS) is a rare autosomal dominant multisystem disorder associated with the hemizygous deletion of a number of genes on chromosome 7q11.23. The range of phenotypes may include congenital vascular and heart disease, characteristic facial features, premature aging, generally mild mental retardation, short stature, myopathy, hypercalcemia, and a unique cognitive profile. To date at least 28 genes have been identified within the deleted region.

## Genes
* ELN (elastin)
* LIMK1 (LIM domain kinase 1)
* CLIP2 (CAP-Gly domain containing linker protein 2)
* RFC2 (replication factor C subunit 2)
* BCL7B (BAF chromatin remodeling complex subunit BCL7B)
* GTF2I (general transcription factor IIi)
* GTF2IRD (GTF2I repeat domain containing 1)
* EIF4H (eukaryotic translation initiation factor 4H)
* TBL2 (transducin beta like 2)
* MLXIPL (MLX interacting protein like)
* FKBP6 (FKBP prolyl isomerase family member 6 (inactive))
* BAZ1B (bromodomain adjacent to zinc finger domain 1B)
* CLDN3 (claudin 3)
* CLDN4 (claudin 4)
* DNAJC30 (DnaJ heat shock protein family (Hsp40) member C30)
* LAT2 (linker for activation of T cells family member 2)
* FZD9 (frizzled class receptor 9)
* STX1A (syntaxin 1A)
* SPDYE1 (speedy/RINGO cell cycle regulator family member E1)
* NSUN5 (NOP2/Sun RNA methyltransferase 5)
* ABHD11 (abhydrolase domain containing 11)
* TRIM50 (tripartite motif containing 50)
* VPS37D (VPS37D subunit of ESCRT-I)
* WBSCR22 (BUD23 rRNA methyltransferase and ribosome maturation factor)
* WBSCR16 (polypeptide N-acetylgalactosaminyltransferase 17)
* WBSCR17 (RCC1 like)
* WBSCR27 (methyltransferase like 27)
* WBSCR28 (transmembrane protein 270)

## Classification
* Human diseases in ICD-11 classification > 20 Developmental anomalies > Chromosomal anomalies, excluding gene mutations > LD44  Deletions of the autosomes

## Cross-references
* ICD-11: LD44.70
* MeSH: D018980
* OMIM: 194050

## References
* Pober BR. Williams-Beuren syndrome. N Engl J Med 362:239-52 (2010) doi:10.1056/NEJMra0903074
* Delio M et al. Spectrum of elastin sequence variants and cardiovascular phenotypes in 49 patients with Williams-Beuren syndrome. Am J Med Genet A 161A:527-33 (2013) doi:10.1002/ajmg.a.35784
* Matsumoto N et al. Linking LIMK1 deficiency to hyperacusis and progressive hearing loss in individuals with Williams syndrome. Commun Integr Biol 4:208-10 (2011) doi:10.4161/cib.4.2.14491
* Vandeweyer G et al. The contribution of CLIP2 haploinsufficiency to the clinical manifestations of the Williams-Beuren syndrome. Am J Hum Genet 90:1071-8 (2012) doi:10.1016/j.ajhg.2012.04.020
* Zhukova N and Naqvi A. Williams-Beuren Syndrome and Burkitt Leukemia. J Pediatr Hematol Oncol 35:e30-2 (2013) doi:10.1097/MPH.0b013e318270672f
* Merla G et al. Identification of additional transcripts in the Williams-Beuren syndrome critical region. Hum Genet 110:429-38 (2002) doi:10.1007/s00439-002-0710-x
* Doyle JL et al. Divergent human and mouse orthologs of a novel gene (WBSCR15/Wbscr15) reside within the genomic interval commonly deleted in Williams syndrome. Cytogenet Cell Genet 90:285-90 (2000) doi:10.1159/000056790
* Doll A and Grzeschik KH. Characterization of two novel genes, WBSCR20 and WBSCR22, deleted in Williams-Beuren syndrome. Cytogenet Cell Genet 95:20-7 (2001) doi:10.1159/000057012
* Micale L et al. Williams-Beuren syndrome TRIM50 encodes an E3 ubiquitin ligase. Eur J Hum Genet 16:1038-49 (2008) doi:10.1038/ejhg.2008.68
